PTPRH
Organism: Homo sapiens
Identifier: Q9HD43
Protein name: Receptor-type tyrosine-protein phosphatase H

Regulation collected from pathway and interaction resources:
BCAR1 (Breast cancer anti-estrogen resistance protein 1) inhibits PTPRH [Adhesome, HPRD; PMID 11278335]
LCK (Tyrosine-protein kinase Lck) acts on PTPRH [HPRD, NetPath, PhosphoPoint, SPIKE, Wang; PMID 12837766]
MAPK1 (Mitogen-activated protein kinase 1) acts on PTPRH [Adhesome, HPRD, KEGG, PhosphoPoint; PMID 11278335]
PTK2 (Focal adhesion kinase 1) inhibits PTPRH [Adhesome, HPRD, PhosphoPoint; PMID 11278335]
SRC (Proto-oncogene tyrosine-protein kinase Src) inhibits PTPRH [Adhesome; PMID 15850787]
Binding partners, no direction known: PXN [Adhesome, HPRD; PMID 11278335]

Intercellular roles and location: adhesion, cell adhesion, cell surface, extracellular, intracellular, plasma membrane, plasma membrane transmembrane, receptor, transmembrane, transmembrane predicted
NetPath pathways: T Cell Receptor (TCR)